# beta-pinacene synthase
EC 4.2.3.200
Class: Lyases > Carbon-oxygen lyases > Acting on phosphates
Systematic name: geranylgeranyl-diphosphate diphosphate-lyase (cyclizing, beta-pinacene-forming)
Also called: PcS

[Reaction]
geranylgeranyl diphosphate = beta-pinacene + diphosphate

[Reactions in KEGG]
Geranylgeranyl diphosphate <=> beta-Pinacene + Diphosphate (R12269)

[Substrates]
geranylgeranyl diphosphate

[Products]
beta-pinacene; diphosphate

[Comment]
Isolated from the slime mould Dictyostelium discoideum. The 1-proR hydrogen atom of geranylgeranyl diphosphate is lost in the reaction.

[Orthologs]
beta-pinacene synthase (PCS, K23174)

[History]
EC 4.2.3.200 created 2018

[References]
Rinkel J et al. Mechanisms of the Diterpene Cyclases beta-Pinacene Synthase from Dictyostelium discoideum and Hydropyrene Synthase from Streptomyces clavuligerus. Chemistry 23:10501-10505 (2017) PMID:28696553
